A KEGG ortholog group

Functional classification
  KEGG Orthology (KO) > Not Included in Pathway or Brite > Poorly characterized > Function unknown

The ortholog described above: uncharacterized protein
KEGG ortholog K09942

Genes in model organisms
  Synechocystis sp. PCC 6803: sll0185

Cross-references
  COG: COG3330
